Organism: Mycobacterium bovis (strain BCG / Tokyo 172 / ATCC 35737 / TMC 1019)

Member: Phosphomethylpyrimidine synthase, gene thiC (JTY_0432), UniProt C1AK99, EC 4.1.99.17
  5-amino-1-(5-phospho-beta-D-ribosyl)imidazole + S-adenosyl-L-methionine = 4-amino-2-methyl-5-(phosphooxymethyl)pyrimidine + CO + 5'-deoxyadenosine + formate + L-methionine + 3 H(+) [RHEA:24840]
  Cofactors: [4Fe-4S] cluster
  Evidence for the pathway: by sequence model
Member: Thiazole synthase, gene thiG (JTY_0426), UniProt C1AK93, EC 2.8.1.10
  [ThiS sulfur-carrier protein]-C-terminal-Gly-aminoethanethioate + 2-iminoacetate + 1-deoxy-D-xylulose 5-phosphate = [ThiS sulfur-carrier protein]-C-terminal Gly-Gly + 2-[(2R,5Z)-2-carboxy-4-methylthiazol-5(2H)-ylidene]ethyl phosphate + 2 H2O + H(+) [RHEA:26297]
  Location: Cytoplasm
  Evidence for the pathway: by sequence model

Pathway: thiamine diphosphate biosynthesis (cofactor biosynthesis) in Mycobacterium bovis (strain BCG / Tokyo 172 / ATCC 35737 / TMC 1019).
